Organism: Arabidopsis_thaliana
Source: GreenCells
Tissue: cotyledon

Published markers (3):
- AT2G20875: EPF1?; https://doi.org/10.1016/j.molp.2020.06.010
- AT3G26744: FAMA; https://doi.org/10.1016/j.molp.2020.06.010
- AT5G38410: RBCS; https://doi.org/10.1126/sciadv.abg8466

Cell type: Young guard cell, cotyledon
